Organism: Shigella sonnei (strain Ss046)

Regulator: Arginine repressor, gene argR (SSON_3379), UniProt Q3YX10
  Location: Cytoplasm
  Function: Regulates arginine biosynthesis genes.

Sub-pathway: L-ornithine from N(2)-acetyl-L-ornithine (linear)
Step 1 of 1: Acetylornithine deacetylase, gene argE (SSON_4130), UniProt Q3YV19, EC 3.5.1.16
  N(2)-acetyl-L-ornithine + H2O = L-ornithine + acetate [RHEA:15941]
  Cofactors: Zn(2+), Co(2+), glutathione
  Location: Cytoplasm
  Evidence for the pathway: by sequence model

Sub-pathway: L-arginine from L-ornithine and carbamoyl phosphate
Step 1 of 3: Ornithine carbamoyltransferase, gene argI (SSON_4436), UniProt Q3YU98, EC 2.1.3.3
  carbamoyl phosphate + L-ornithine = L-citrulline + phosphate + H(+) [RHEA:19513]
  Location: Cytoplasm
  Function: Reversibly catalyzes the transfer of the carbamoyl group from carbamoyl phosphate (CP) to the N(epsilon) atom of ornithine (ORN) to produce L-citrulline.
  Evidence for the pathway: by sequence model
Step 2 of 3: Argininosuccinate synthase, gene argG (SSON_3320), UniProt Q3YX68, EC 6.3.4.5
  L-citrulline + L-aspartate + ATP = 2-(N(omega)-L-arginino)succinate + AMP + diphosphate + H(+) [RHEA:10932]
  Location: Cytoplasm
  Evidence for the pathway: by sequence model
Step 3 of 3: Argininosuccinate lyase, gene argH (SSON_4133), UniProt Q3YV16, EC 4.3.2.1
  2-(N(omega)-L-arginino)succinate = fumarate + L-arginine [RHEA:24020]
  Location: Cytoplasm
  Evidence for the pathway: by sequence model

Sub-pathway: N(2)-acetyl-L-ornithine from L-glutamate
Step 2 of 4: Acetylglutamate kinase, gene argB (SSON_4132), UniProt Q3YV17, EC 2.7.2.8
  N-acetyl-L-glutamate + ATP = N-acetyl-L-glutamyl 5-phosphate + ADP [RHEA:14629]
  Location: Cytoplasm
  Function: Catalyzes the ATP-dependent phosphorylation of N-acetyl-L-glutamate.
  Evidence for the pathway: by sequence model

Pathway: L-arginine biosynthesis (amino-acid biosynthesis) in Shigella sonnei (strain Ss046).
